Organism: Homo sapiens
Assembly: Heterotrimer

Components:
PRKAB2 (5'-AMP-activated protein kinase subunit beta-2, UniProt O43741), 1 copy
PRKAG1 (5'-AMP-activated protein kinase subunit gamma-1, UniProt P54619), 1 copy
PRKAA1 (5'-AMP-activated protein kinase catalytic subunit alpha-1, UniProt Q13131), 1 copy

EC: 2.7.11.1, 2.7.11.26, 2.7.11.27, 2.7.11.31
Rhea reactions: RHEA:12801, RHEA:17989, RHEA:20333, RHEA:23172, RHEA:46608, RHEA:53904
Reactome: R-HSA-6805467, R-HSA-380961
PDB structures: 4rew
ChEMBL targets: CHEMBL3038453
hu.MAP: huMAP3_01652.1
Evidence: physical interaction evidence used in manual assertion (ECO:0000353); wwpdb:4rer
References: PMID 17038425, PMID 25412657, PMID 30423971

Complex: AMPK complex, alpha1-beta2-gamma1 variant
Complex Portal accession: CPX-5791
Also called: AMPK complex; AMP-activated protein kinase complex

Energy sensor serine/threonine kinase that plays a key role in regulating cellular energy metabolism. Energy stress manifests as a drop in the ratio of adenosine triphosphate (ATP) to AMP/ADP, which activates AMPK's kinase activity, allowing it to upregulate ATP-generating catabolic pathways and to reduce energy-consuming catabolic pathways and cellular programs: inhibits protein, carbohydrate and lipid biosynthesis, as well as cell growth and proliferation. AMPK acts via direct phosphorylation of metabolic enzymes, and by longer-term effects via phosphorylation of transcription regulators. Only three AMPK complexes are present in skeletal muscle: alpha2-beta2-gamma3 (CPX-5840) which is activated during exercises; and alpha1-beta2-gamma1(CPX-5791) and alpha2-beta2-gamma1 (CPX-5790) predominant in resting conditions.

Properties: Heterotrimer consisting of a catalytic alpha-subunit (PRKAA1 or PRKAA2), a scaffolding beta-subunit (PRKAB1 or PRKAB2) and a regulatory gamma-subunit (PRKAG1, PRKAG2 or PRKAG3) subunits. The beta scaffolding subunit mediates AMPK assembly by bridging alpha and gamma subunits. Alterations in AMP/ATP ratio are sensed by the gamma subunit through four cystathionine beta-synthase (CBS) motifs forming three AMP binding sites, two of which are exchangeable with ATP. The alpha catalytic subunit contains an N-terminal Ser/Thr kinase domain (KD), a putative autoinhibitory domain (AID) and a C-terminal region required for beta subunit binding. AMPK is activated (approximately 1000-fold) via phosphorylation of a conserved threonine in the activation loop of the KD by upstream protein kinases. Binding of AMP to the non-catalytic gamma subunit results in allosteric activation, inducing phosphorylation on Thr-183 of the alpha subunit.

Gene Ontology: AMP-activated protein kinase activity (GO:0004679); cellular response to nutrient levels (GO:0031669); ATP binding (GO:0005524); nucleotide-activated protein kinase complex (GO:0031588); AMP binding (GO:0016208); [hydroxymethylglutaryl-CoA reductase (NADPH)] kinase activity (GO:0047322)